Molecular targets for antifungals in amino acid and protein biosynthetic pathways
Molecular targets for antifungals in amino acid and protein biosynthetic pathways. Aleksandra Kuplińska, et al. Amino Acids. 2021;53(7):961-991. PMC8241756, F5

Fungal branched-chain amino acid pathway. Bat1p, Bat2p EC 2.6.1.42 branched-chain amino acid transaminase; Ilv1p EC 4.3.1.19 threonine ammonia-lyase; Ilv2p, Ilv6p EC 2.2.1.6 acetolactate synthase; Ilv3p EC 4.2.1.9 dihydroxyacid dehydratase; Ilv5p EC 1.1.1.86 ketol-acid reductoisomerase (NADP(+)); Leu1p EC 4.2.1.33 3-isopropylmalate dehydratase; Leu2p EC 1.1.1.85 3-isopropylmalate dehydrogenase; Leu4p EC 2.3.3.13 2-isopropylmalate synthase. On the base of (Caspi et al. )
